Epigenetic modifications and plant hormone action
Epigenetic modifications and plant hormone action. Chizuko Yamamuro, et al. Mol Plant. ;9(1):57-70. PMC5575749, F1

AuxRE and GRE are the sites for recruiting these suppressor and activator complexes.
